Organism: Methanosphaerula palustris (strain ATCC BAA-1556 / DSM 19958 / E1-9c)

Member: 2-phospho-L-lactate guanylyltransferase, gene cofC (Mpal_0429), UniProt B8GKC0, EC 2.7.7.68
  (2S)-2-phospholactate + GTP + H(+) = (2S)-lactyl-2-diphospho-5'-guanosine + diphosphate [RHEA:63424]
  Evidence for the pathway: by sequence model
Member: 2-phospho-L-lactate transferase, gene cofD (Mpal_2578), UniProt B8GF42, EC 2.7.8.28
  (2S)-lactyl-2-diphospho-5'-guanosine + 7,8-didemethyl-8-hydroxy-5-deazariboflavin = oxidized coenzyme F420-0 + GMP + H(+) [RHEA:63444]
  Cofactors: Mg(2+)
  Function: Catalyzes the transfer of the 2-phospholactate moiety from (2S)-lactyl-2-diphospho-5'-guanosine to 7,8-didemethyl-8-hydroxy-5-deazariboflavin (FO) with the formation of oxidized coenzyme F420-0 and GMP.
  Evidence for the pathway: by sequence model

Pathway: coenzyme F420 biosynthesis (cofactor biosynthesis) in Methanosphaerula palustris (strain ATCC BAA-1556 / DSM 19958 / E1-9c).
